Histidine degradation ( Histidine degradation )

Organism: Homo sapiens
Source: INOH (Pathway Commons 12) MI0026922; GO: obsolete L-histidine metabolic process (GO:0006547)

Child pathways:
- 5-Formimino-tetrahydro-folic acid + L-Glutamic acid = L-Tetrahydro-folic acid + N-Formimino-L-glutamic acid ( Histidine degradation )
- NAD+ + 3-Methyl-imidazole acetaldehyde + H2O = NADH + 3-Methyl-imidazole-acetic acid ( Histidine degradation )

Steps in order:

Step 1: Hydrolysis
Reaction: H2O + L-Carnosine => beta-Alanine + L-Histidine
Location: cell
Enzyme or catalyst: CNDP1
Where:
  L-Carnosine = carnosine
Leads to: step 7, step 2, step 8

Step 2: Lyase process
Reaction: L-Histidine => CO2 + Histamine
Location: cell
Enzyme or catalyst: HDC
Leads to: step 3, step 5

Step 3: Oxidation/reduction
Reaction: Histamine + H2O + O2 => NH3 + Imidazole-4-acetaldehyde + H2O2
Location: cell
Enzyme or catalyst: AOC2 | AOC3 | ABP1 (AOC1)
Leads to: step 4

Step 4: Oxidation/reduction
Reaction: NAD+ + H2O + Imidazole-4-acetaldehyde => Imidazole-4-acetic acid + NADH
Location: cell
Enzyme or catalyst: ALDH9A1 | ALDH2 | ALDH3A2 | ALDH1A1 | ALDH7A1 | ALDH1B1 | ALDH1A2
Where:
  Imidazole-4-acetic acid = imidazol-4-ylacetic acid

Step 5: Methylation reaction
Reaction: S-Adenosyl-L-methionine + Histamine => S-Adenosyl-L-homocysteine + N-Methyl-histamine
Location: cell
Enzyme or catalyst: HNMT
Where:
  N-Methyl-histamine = N(tele)-methylhistamine
Leads to: step 6

Step 6: Oxidation/reduction
Reaction: H2O + N-Methyl-histamine + O2 => 3-Methyl-imidazole acetaldehyde + H2O2 + NH3
Location: cell
Enzyme or catalyst: MAOB | MAOA
Where:
  3-Methyl-imidazole acetaldehyde = 1-methylimidazole-4-acetaldehyde

Step 7: Lyase process
Reaction: L-Histidine => NH3 + Urocanic acid
Location: cell
Enzyme or catalyst: HAL

Step 8: Ligation
Reaction: ATP + L-Histidine + tRNA(His) => AMP + L-Histidyl-tRNA(His) + Pyrophosphate
Location: cell
Enzyme or catalyst: HARSL (HARS2) | HARS (HARS1)
Where:
  L-Histidyl-tRNA(His) = His-tRNA(His)

Members (sub-pathways included) (23): ALDH1A1, ALDH1A2, ALDH1A3, ALDH1B1, ALDH2, ALDH3A1, ALDH3A2, ALDH3B1, ALDH3B2, ALDH7A1, ALDH9A1, AOC1, AOC2, AOC3, CNDP1, FTCD, HAL, HARS1, HARS2, HDC, HNMT, MAOA, MAOB